Graph representation of the Signaling by NOTCH2 pathway as extracted from the Reactome database
PathwayMatcher: proteoform-centric network construction enables fine-granularity multiomics pathway mapping. Luis Francisco Hernández Sánchez, et al. Gigascience. 2019 Aug;8(8):giz088. PMC6667378, F1

Graph representation of the Signaling by NOTCH2 pathway as extracted from the Reactome database. Participating proteins are displayed as large dark red dots labeled with their canonical gene name. Posttranslational modifications (PTMs) are indicated with suffixes in the label. A connection between two dots indicates a documented interaction between the two proteins in the given pathway. Connections belonging to the subpathways NOTCH2 intracellular domain regulate transcription and NOTCH2 activation and transmission of signal to the nucleus are displayed in orange and yellow, respectively. The interactions involving these proteins in other pathways are displayed with light gray connections in the background.

Possible Homo sapiens genes, matched automatically to the figure's text: ADAM10, NCSTN, MDK, NOTCH2, PSENEN, APH1A, MAML3, PSEN2, APH1B, MAMLD1, RBPJ, DLL4, JAG2, DLL1, MAML2, JAG1, CNTN1, MIB1, NEURL1B, NEURL1, MAML1, MIB2, UBB, EP300, RPS27A, UBC, UBA52
